Type: protein
Organism: Homo sapiens

Curated causal relations that act on it:
- SRC (Proto-oncogene tyrosine-protein kinase Src) up-regulates the activity of [this protein] by phosphorylation at Tyr81 (EQGAAAIyTTQMDDF), Tyr256 (LKAALKLyHVSDSEG), Tyr60 (KTASSLSyDIHYWIG).
  Evidence (PMID 15342783; Homo sapiens, HeLa cell): These data suggest that phosphorylation of villin by c-src is involved in the actin cytoskeleton remodeling necessary for cell migration.To further investigate the role of tyrosine phosphorylated villin in cell migration, we used phosphorylation site mutants (tyrosine to phenylalanine or tyrosine to glutamic acid) in HeLa cells. We determined that tyrosine phosphorylation at residues 60, 81, and 256 of human villin played an essential role in cell migration as well as in the reorganization of the actin cytoskeleton
- CDX1 (Homeobox protein CDX-1) increases the expression of [this protein] by transcriptional regulation (indirect).
  Evidence (PMID 19371634; Homo sapiens): We concluded that cdx2 regulates intestinal villin expression through recruiting brm-type swi/snf complex to the villin promoter.
- CDX2 (Homeobox protein CDX-2) increases the expression of [this protein] by transcriptional regulation (indirect).
  Evidence (PMID 19371634; Homo sapiens): We concluded that cdx2 regulates intestinal villin expression through recruiting brm-type swi/snf complex to the villin promoter.

Regulated entity: VIL1
Identifier: P09327
Protein name: Villin-1